006_10_26 CPC_metacentric_transition_MCF10A_chr19_PMP1 (Virtual Cell model, repository smgroves/VCell_Analysis)

cloned from '006_10_26 CPC_metacentric_relaxed_MCF10A_chr19_PMP1' owned by user aca9pw
cloned from '01_06_26 CPC_metacentric_relaxed_MCF10A_chr19_PMP1_CPCactive_newKcat' owned by user smgroves
cloned from '01_03_26 CPC_metacentric_relaxed_MCF10A_chr19_PMP1_CPCactive' owned by user aca9pw
cloned from '06_21_25 CPC_metacentric_relaxed_model' owned by user 234.rosee
cloned from '02_24_25 CPC_metacentric_relaxed_model' owned by user aca9pw
cloned from '10_16_23_CPC_relaxed_RefModel_128x64' owned by user smgroves
cloned from '08_21_23_CPC_relaxed_RefModel_Mps1_phos_Plk1a transactiv' owned by user aca9pw
cloned from 'sam_07_31_23_CPC_model_relaxed_IX_hdiffusion_LineGeometry_.01um' owned by user sampresman
cloned from '07_31_23_CPC_model_relaxed_IX_hdiffusion_LineGeometry_.02um_dslow' owned by user aca9pw
cloned from 'sam_07_17_23_CPC_model_relaxed_IX_hdiffusion_LineGeometry_.02um' owned by user sampresman
cloned from '06_14_23_CPC_model_relaxed_IX_kpps' owned by user aca9pw


Species
- HASPINi: initial vcField('_006_10_26_PMP1_relaxed', 'HASPINi', t_transition, 'Volume')
- HASPINa: initial vcField('_006_10_26_PMP1_relaxed', 'HASPINa', t_transition, 'Volume')
- PLK1a: initial vcField('_006_10_26_PMP1_relaxed', 'PLK1a', t_transition, 'Volume')
- H3: initial vcField('_006_10_26_PMP1_relaxed', 'H3', t_transition, 'Volume')
- pH3: initial vcField('_006_10_26_PMP1_relaxed', 'pH3', t_transition, 'Volume')
- pKNL1: initial vcField('_006_10_26_PMP1_relaxed', 'pKNL1', t_transition, 'Volume')
- BUB1a: initial vcField('_006_10_26_PMP1_relaxed', 'BUB1a', t_transition, 'Volume')
- H2A: initial vcField('_006_10_26_PMP1_relaxed', 'H2A', t_transition, 'Volume')
- pH2A: initial vcField('_006_10_26_PMP1_relaxed', 'pH2A', t_transition, 'Volume')
- SGO1: initial vcField('_006_10_26_PMP1_relaxed', 'SGO1', t_transition, 'Volume')
- pH2A_SGO1: initial vcField('_006_10_26_PMP1_relaxed', 'pH2A_SGO1', t_transition, 'Volume')
- CPCi: initial vcField('_006_10_26_PMP1_relaxed', 'CPCi', t_transition, 'Volume')
- pH3_CPCi: initial vcField('_006_10_26_PMP1_relaxed', 'pH3_CPCi', t_transition, 'Volume')
- pH2A_SGO1_CPCi: initial vcField('_006_10_26_PMP1_relaxed', 'pH2A_SGO1_CPCi', t_transition, 'Volume')
- CPCa: initial vcField('_006_10_26_PMP1_relaxed', 'CPCa', t_transition, 'Volume')
- pH3_CPCa: initial vcField('_006_10_26_PMP1_relaxed', 'pH3_CPCa', t_transition, 'Volume')
- pH2A_SGO1_CPCa: initial vcField('_006_10_26_PMP1_relaxed', 'pH2A_SGO1_CPCa', t_transition, 'Volume')
- PLK1i: initial vcField('_006_10_26_PMP1_relaxed', 'PLK1i', t_transition, 'Volume')
- TTKi: initial vcField('_006_10_26_PMP1_relaxed', 'TTKi', t_transition, 'Volume')
- pTTKi: initial vcField('_006_10_26_PMP1_relaxed', 'pTTKi', t_transition, 'Volume')
- TTKa: initial vcField('_006_10_26_PMP1_relaxed', 'TTKa', t_transition, 'Volume')
- pTTKa: initial vcField('_006_10_26_PMP1_relaxed', 'pTTKa', t_transition, 'Volume')
- NDC80: initial vcField('_006_10_26_PMP1_relaxed', 'NDC80', t_transition, 'Volume')
- pNDC80: initial vcField('_006_10_26_PMP1_relaxed', 'pNDC80', t_transition, 'Volume')
- NDC80_TTKi: initial vcField('_006_10_26_PMP1_relaxed', 'NDC80_TTKi', t_transition, 'Volume')
- NDC80_pTTKi: initial vcField('_006_10_26_PMP1_relaxed', 'NDC80_pTTKi', t_transition, 'Volume')
- pNDC80_TTKi: initial vcField('_006_10_26_PMP1_relaxed', 'pNDC80_TTKi', t_transition, 'Volume')
- pNDC80_pTTKi: initial vcField('_006_10_26_PMP1_relaxed', 'pNDC80_pTTKi', t_transition, 'Volume')
- NDC80_TTKa: initial vcField('_006_10_26_PMP1_relaxed', 'NDC80_TTKa', t_transition, 'Volume')
- NDC80_pTTKa: initial vcField('_006_10_26_PMP1_relaxed', 'NDC80_pTTKa', t_transition, 'Volume')
- pNDC80_TTKa: initial vcField('_006_10_26_PMP1_relaxed', 'pNDC80_TTKa', t_transition, 'Volume')
- pNDC80_pTTKa: initial vcField('_006_10_26_PMP1_relaxed', 'pNDC80_pTTKa', t_transition, 'Volume')
- KNL1: initial vcField('_006_10_26_PMP1_relaxed', 'KNL1', t_transition, 'Volume')
- SGO1_CPCi: initial vcField('_006_10_26_PMP1_relaxed', 'SGO1_CPCi', t_transition, 'Volume')
- SGO1_CPCa: initial vcField('_006_10_26_PMP1_relaxed', 'SGO1_CPCa', t_transition, 'Volume')
- H3_CPCi: initial vcField('_006_10_26_PMP1_relaxed', 'H3_CPCi', t_transition, 'Volume')
- H3_CPCa: initial vcField('_006_10_26_PMP1_relaxed', 'H3_CPCa', t_transition, 'Volume')
- I: initial vcField('_006_10_26_PMP1_relaxed', 'I', t_transition, 'Volume')
- H3S10rep: initial vcField('_006_10_26_PMP1_relaxed', 'H3S10rep', t_transition, 'Volume')
- pH3S10rep: initial vcField('_006_10_26_PMP1_relaxed', 'pH3S10rep', t_transition, 'Volume')
- pKNL1_bub1a: initial vcField('_006_10_26_PMP1_relaxed', 'pKNL1_bub1a', t_transition, 'Volume')
- BUB1a_pknl1: initial vcField('_006_10_26_PMP1_relaxed', 'BUB1a_pknl1', t_transition, 'Volume')

Reactions
1. HASPIN_activation_PLK1a: HASPINi => HASPINa
   modifier: PLK1a
   rate = ((Vmax * HASPINi) / (Km + HASPINi))
   with Km = KmPLK1 uM, Vmax = (kcatPLK1 * PLK1a) uM.s-1
   in chr
2. HASPIN_deactivation: HASPINa => HASPINi
   rate = ((Kf * HASPINa) - (Kr * HASPINi))
   with Kf = kpp s-1, Kr = 0 s-1
   in chr
3. H3_phos_HASPINa: H3 <=> pH3
   modifier: HASPINa
   rate = ((Vmax * H3) / (Km + H3))
   with Km = KmH3 uM, Vmax = (kcat * HASPINa) uM.s-1, kcat = kcatH3 s-1, KmH3 = 2.391 uM
   in chr
4. pH3_dephos: pH3 => H3
   rate = ((Kf * pH3) - (Kr * H3))
   with Kf = kpp s-1, Kr = 0 s-1
   in chr
5. pKNL1_BUB1a_binding: pKNL1 + BUB1a => pKNL1_bub1a + BUB1a_pknl1
   rate = (((Kf * pKNL1) * BUB1a) - ((Kr * pKNL1_bub1a) * BUB1a_pknl1))
   with Kf = kbind s-1.uM-1, Kr = 0 s-1.uM-1
   in chr
6. H2A_phos_BUB1a: H2A <=> pH2A
   modifiers: I, BUB1a
   rate = ((Vmax * H2A) / (Km_app + H2A))
   with Km_app = (KmH2AH3 * (1.0 + (I / KiacH2A))) uM, Vmax = (kcatH2AH3 * BUB1a) uM.s-1
   in chr
7. pH2A_dephos: pH2A => H2A
   rate = ((Kf * pH2A) - (Kr * H2A))
   with Kf = kpp s-1, Kr = 0 s-1
   in chr
8. BUB1a:pknl1_unbinding: BUB1a_pknl1 => BUB1a
   rate = ((Kf * BUB1a_pknl1) - (Kr * BUB1a))
   with Kf = (kbind * Kd) s-1, Kr = 0 s-1, Kd = 0.2 uM
   in chr
9. pH2A_SGO1_binding: pH2A + SGO1 <=> pH2A_SGO1
   rate = (((Kf * pH2A) * SGO1) - (Kr * pH2A_SGO1))
   with Kf = kbind s-1.uM-1, Kr = (Kf * KdpH2ASgo1) s-1
   in chr
10. pH3_CPCi_binding: CPCi + pH3 <=> pH3_CPCi
   rate = (((Kf * CPCi) * pH3) - (Kr * pH3_CPCi))
   with Kf = kbind s-1.uM-1, Kr = (Kf * KdpH3) s-1
   in chr
11. pH2A:SGO1_CPCi_binding: CPCi + pH2A_SGO1 <=> pH2A_SGO1_CPCi
   rate = (((Kf * CPCi) * pH2A_SGO1) - (Kr * pH2A_SGO1_CPCi))
   with Kf = kbind s-1.uM-1, Kr = (Kf * KdSgo1) s-1
   in chr
12. CPC_cis_activation: CPCi <=> CPCa
   rate = ((Kf * CPCi) - (Kr * CPCa))
   with Kf = kcisCPC s-1, Kr = kppCPC s-1
   in chr
13. pH3:CPC_cis_activation: pH3_CPCi <=> pH3_CPCa
   rate = ((Kf * pH3_CPCi) - (Kr * pH3_CPCa))
   with Kf = kcisCPC s-1, Kr = kppCPC s-1
   in chr
14. pH2A:SGO1:CPC_cis_activation: pH2A_SGO1_CPCi <=> pH2A_SGO1_CPCa
   rate = ((Kf * pH2A_SGO1_CPCi) - (Kr * pH2A_SGO1_CPCa))
   with Kf = kcisCPC s-1, Kr = kppCPC s-1
   in chr
15. CPC_trans_activation_panCPCa: CPCi <=> CPCa
   modifiers: H3_CPCa, pH3_CPCa, SGO1_CPCa, pH2A_SGO1_CPCa
   rate = ((Vmax * CPCi) / (Km + CPCi))
   with Km = KmCPC uM, Vmax = (kcatCPC * (CPCa + H3_CPCa + pH3_CPCa + SGO1_CPCa + pH2A_SGO1_CPCa)) uM.s-1
   in chr
16. pH3:CPC_trans_activation_panCPCa: pH3_CPCi <=> pH3_CPCa
   modifiers: CPCa, H3_CPCa, SGO1_CPCa, pH2A_SGO1_CPCa
   rate = ((Vmax * pH3_CPCi) / (Km + pH3_CPCi))
   with Km = KmCPC uM, Vmax = (kcatCPC * (CPCa + H3_CPCa + pH3_CPCa + SGO1_CPCa + pH2A_SGO1_CPCa)) uM.s-1
   in chr
17. pH2A:SGO1:CPC_trans_activation_panCPCa: pH2A_SGO1_CPCi <=> pH2A_SGO1_CPCa
   modifiers: CPCa, H3_CPCa, pH3_CPCa, SGO1_CPCa
   rate = ((Vmax * pH2A_SGO1_CPCi) / (Km + pH2A_SGO1_CPCi))
   with Km = KmCPC uM, Vmax = (kcatCPC * (CPCa + H3_CPCa + pH3_CPCa + SGO1_CPCa + pH2A_SGO1_CPCa)) uM.s-1
   in chr
18. pH3_CPCa_binding: CPCa + pH3 <=> pH3_CPCa
   rate = (((Kf * CPCa) * pH3) - (Kr * pH3_CPCa))
   with Kf = kbind s-1.uM-1, Kr = (Kf * KdpH3) s-1
   in chr
19. pH2A:SGO1_CPCa_binding: pH2A_SGO1 + CPCa <=> pH2A_SGO1_CPCa
   rate = (((Kf * pH2A_SGO1) * CPCa) - (Kr * pH2A_SGO1_CPCa))
   with Kf = kbind s-1.uM-1, Kr = (Kf * KdSgo1) s-1
   in chr
20. PLK1_activation_panCPCa: PLK1i <=> PLK1a
   modifiers: CPCa, H3_CPCa, pH3_CPCa, SGO1_CPCa, pH2A_SGO1_CPCa
   rate = ((Vmax * PLK1i) / (Km + PLK1i))
   with Km = KmCPCsub uM, Vmax = (kcatCPCsub * (CPCa + H3_CPCa + pH3_CPCa + SGO1_CPCa + pH2A_SGO1_CPCa)) uM.s-1
   in chr
21. PLK1_deactivation: PLK1a => PLK1i
   rate = ((Kf * PLK1a) - (Kr * PLK1i))
   with Kf = kpp s-1, Kr = 0 s-1
   in chr
22. TTKi_phos_panCPCa: TTKi <=> pTTKi
   modifiers: CPCa, H3_CPCa, pH3_CPCa, SGO1_CPCa, pH2A_SGO1_CPCa
   rate = ((Vmax * TTKi) / (Km + TTKi))
   with Km = KmCPCsub uM, Vmax = (kcatCPCsub * (CPCa + H3_CPCa + pH3_CPCa + SGO1_CPCa + pH2A_SGO1_CPCa)) uM.s-1
   in chr
23. pTTKi_dephos: pTTKi => TTKi
   rate = ((Kf * pTTKi) - (Kr * TTKi))
   with Kf = kpp s-1, Kr = 0 s-1
   in chr
24. TTKa_phos_panCPCa: TTKa <=> pTTKa
   modifiers: CPCa, H3_CPCa, pH3_CPCa, SGO1_CPCa, pH2A_SGO1_CPCa
   rate = ((Vmax * TTKa) / (Km + TTKa))
   with Km = KmCPCsub uM, Vmax = (kcatCPCsub * (CPCa + H3_CPCa + pH3_CPCa + SGO1_CPCa + pH2A_SGO1_CPCa)) uM.s-1
   in chr
25. pTTKa_dephos: pTTKa => TTKa
   rate = ((Kf * pTTKa) - (Kr * TTKa))
   with Kf = kpp s-1, Kr = 0 s-1
   in chr
26. NDC80_phos_panCPCa: NDC80 <=> pNDC80
   modifiers: CPCa, H3_CPCa, pH3_CPCa, SGO1_CPCa, pH2A_SGO1_CPCa
   rate = ((Vmax * NDC80) / (Km + NDC80))
   with Km = KmCPCsub uM, Vmax = (kcatCPCsub * (CPCa + H3_CPCa + pH3_CPCa + SGO1_CPCa + pH2A_SGO1_CPCa)) uM.s-1
   in chr
27. pNDC80_dephos: pNDC80 => NDC80
   rate = ((Kf * pNDC80) - (Kr * NDC80))
   with Kf = kppKT s-1, Kr = 0 s-1
   in chr
28. NDC80_TTKi_binding: NDC80 + TTKi <=> NDC80_TTKi
   rate = (((Kf * NDC80) * TTKi) - (Kr * NDC80_TTKi))
   with Kf = kbind s-1.uM-1, Kr = (Kf * KdNDC80TTK) s-1
   in chr
29. NDC80_pTTKi_binding: NDC80 + pTTKi <=> NDC80_pTTKi
   rate = (((Kf * NDC80) * pTTKi) - (Kr * NDC80_pTTKi))
   with Kf = kbind s-1.uM-1, Kr = (Kf * KdNDC80pTTK) s-1
   in chr
30. pNDC80_TTKi_binding: pNDC80 + TTKi <=> pNDC80_TTKi
   rate = (((Kf * pNDC80) * TTKi) - (Kr * pNDC80_TTKi))
   with Kf = kbind s-1.uM-1, Kr = (Kf * KdNDC80TTK * phiNdc80) s-1
   in chr
31. pNDC80_pTTKi_binding: pNDC80 + pTTKi <=> pNDC80_pTTKi
   rate = (((Kf * pNDC80) * pTTKi) - (Kr * pNDC80_pTTKi))
   with Kf = kbind s-1.uM-1, Kr = (Kf * KdNDC80pTTK * phiNdc80) s-1
   in chr
32. NDC80_TTKa_binding: NDC80 + TTKa <=> NDC80_TTKa
   rate = (((Kf * NDC80) * TTKa) - (Kr * NDC80_TTKa))
   with Kf = kbind s-1.uM-1, Kr = (Kf * KdNDC80TTK) s-1
   in chr
33. NDC80_pTTKa_binding: NDC80 + pTTKa <=> NDC80_pTTKa
   rate = (((Kf * NDC80) * pTTKa) - (Kr * NDC80_pTTKa))
   with Kf = kbind s-1.uM-1, Kr = (Kf * KdNDC80pTTK) s-1
   in chr
34. pNDC80_TTKa_binding: pNDC80 + TTKa <=> pNDC80_TTKa
   rate = (((Kf * pNDC80) * TTKa) - (Kr * pNDC80_TTKa))
   with Kf = kbind s-1.uM-1, Kr = (Kf * KdNDC80TTK * phiNdc80) s-1
   in chr
35. pNDC80_pTTKa_binding: pNDC80 + pTTKa <=> pNDC80_pTTKa
   rate = (((Kf * pNDC80) * pTTKa) - (Kr * pNDC80_pTTKa))
   with Kf = kbind s-1.uM-1, Kr = (Kf * KdNDC80pTTK * phiNdc80) s-1
   in chr
36. NDC80:TTK_cis_activation: NDC80_TTKi <=> NDC80_TTKa
   rate = ((Kf * NDC80_TTKi) - (Kr * NDC80_TTKa))
   with Kf = kcisTTK s-1, Kr = kppKT s-1
   in chr
37. pNDC80:TTK_cis_activation: pNDC80_TTKi <=> pNDC80_TTKa
   rate = ((Kf * pNDC80_TTKi) - (Kr * pNDC80_TTKa))
   with Kf = kcisTTK s-1, Kr = kppKT s-1
   in chr
38. NDC80:pTTK_cis_activation: pNDC80_pTTKi <=> pNDC80_pTTKa
   rate = ((Kf * pNDC80_pTTKi) - (Kr * pNDC80_pTTKa))
   with Kf = kcisTTK s-1, Kr = kppKT s-1
   in chr
39. pNDC80:pTTK_cis_activation: pNDC80_pTTKi <=> pNDC80_pTTKa
   rate = ((Kf * pNDC80_pTTKi) - (Kr * pNDC80_pTTKa))
   with Kf = kcisTTK s-1, Kr = kppKT s-1
   in chr
40. NDC80:TTK_trans_activation: NDC80_TTKi <=> NDC80_TTKa
   modifiers: TTKa, pTTKa, NDC80_pTTKa, pNDC80_TTKa, pNDC80_pTTKa
   rate = ((Vmax * NDC80_TTKi) / (Km + NDC80_TTKi))
   with Km = KmTTK uM, Vmax = (kcatTTK * (TTKa + pTTKa + NDC80_TTKa + NDC80_pTTKa + pNDC80_TTKa + pNDC80_pTTKa)) uM.s-1
   in chr
41. pNDC80:TTK_trans_activation: pNDC80_TTKi <=> pNDC80_TTKa
   modifiers: TTKa, pTTKa, NDC80_TTKa, NDC80_pTTKa, pNDC80_pTTKa
   rate = ((Vmax * pNDC80_TTKi) / (Km + pNDC80_TTKi))
   with Km = KmTTK uM, Vmax = (kcatTTK * (TTKa + pTTKa + NDC80_TTKa + NDC80_pTTKa + pNDC80_TTKa + pNDC80_pTTKa)) uM.s-1
   in chr
42. NDC80:pTTK_trans_activation: NDC80_pTTKi <=> NDC80_pTTKa
   modifiers: TTKa, pTTKa, NDC80_TTKa, pNDC80_TTKa, pNDC80_pTTKa
   rate = ((Vmax * NDC80_pTTKi) / (Km + NDC80_pTTKi))
   with Km = KmTTK uM, Vmax = (kcatTTK * (TTKa + pTTKa + NDC80_TTKa + NDC80_pTTKa + pNDC80_TTKa + pNDC80_pTTKa)) uM.s-1
   in chr
43. pNDC80:pTTK_trans_activation: pNDC80_pTTKi <=> pNDC80_pTTKa
   modifiers: TTKa, pTTKa, NDC80_TTKa, NDC80_pTTKa, pNDC80_TTKa
   rate = ((Vmax * pNDC80_pTTKi) / (Km + pNDC80_pTTKi))
   with Km = KmTTK uM, Vmax = (kcatTTK * (TTKa + pTTKa + NDC80_TTKa + NDC80_pTTKa + pNDC80_TTKa + pNDC80_pTTKa)) uM.s-1
   in chr
44. KNL1_phos_panTTK: KNL1 <=> pKNL1
   modifiers: TTKa, pTTKa, NDC80_TTKa, NDC80_pTTKa, pNDC80_TTKa, pNDC80_pTTKa
   rate = ((Vmax * KNL1) / (Km + KNL1))
   with Km = kmTTKsub uM, Vmax = (kcatTTKsub * (TTKa + pTTKa + NDC80_TTKa + NDC80_pTTKa + pNDC80_TTKa + pNDC80_pTTKa)) uM.s-1
   in chr
45. pKNL1_dephos: pKNL1 => KNL1
   rate = ((Kf * pKNL1) - (Kr * KNL1))
   with Kf = kppKT s-1, Kr = 0 s-1
   in chr
46. TTK_cis_activation: TTKi <=> TTKa
   rate = ((Kf * TTKi) - (Kr * TTKa))
   with Kf = kcisTTK s-1, Kr = kpp s-1
   in chr
47. pTTK_cis_activation: pTTKi <=> pTTKa
   rate = ((Kf * pTTKi) - (Kr * pTTKa))
   with Kf = kcisTTK s-1, Kr = kpp s-1
   in chr
48. TTKi_phos_PLK1a: TTKi <=> pTTKi
   modifier: PLK1a
   rate = ((Vmax * TTKi) / (Km + TTKi))
   with Km = KmPLK1 uM, Vmax = (kcatPLK1 * PLK1a) uM.s-1
   in chr
49. TTKa_phos_PLK1a: TTKa <=> pTTKa
   modifier: PLK1a
   rate = ((Vmax * TTKa) / (Km + TTKa))
   with Km = KmPLK1 uM, Vmax = (kcatPLK1 * PLK1a) uM.s-1
   in chr
50. TTK_trans_activation: TTKi <=> TTKa
   modifiers: pTTKa, NDC80_TTKa, NDC80_pTTKa, pNDC80_TTKa, pNDC80_pTTKa
   rate = ((Vmax * TTKi) / (Km + TTKi))
   with Km = KmTTK uM, Vmax = (kcatTTK * (TTKa + pTTKa + NDC80_TTKa + NDC80_pTTKa + pNDC80_TTKa + pNDC80_pTTKa)) uM.s-1
   in chr
51. pTTK_trans_activation: pTTKi <=> pTTKa
   modifiers: TTKa, NDC80_TTKa, NDC80_pTTKa, pNDC80_TTKa, pNDC80_pTTKa
   rate = ((Vmax * pTTKi) / (Km + pTTKi))
   with Km = KmTTK uM, Vmax = (kcatTTK * (TTKa + pTTKa + NDC80_TTKa + NDC80_pTTKa + pNDC80_TTKa + pNDC80_pTTKa)) uM.s-1
   in chr
52. KNL1_phos_PLK1a: KNL1 <=> pKNL1
   modifier: PLK1a
   rate = ((Vmax * KNL1) / (Km + KNL1))
   with Km = Kmplk1 uM, Vmax = (kcatplk1 * PLK1a) uM.s-1
   in chr
53. HASPIN_activation_panCPCa: HASPINi <=> HASPINa
   modifiers: CPCa, H3_CPCa, pH3_CPCa, SGO1_CPCa, pH2A_SGO1_CPCa
   rate = ((Vmax * HASPINi) / (Km + HASPINi))
   with Km = KmCPCsub uM, Vmax = (kcatCPCsub * (CPCa + H3_CPCa + pH3_CPCa + SGO1_CPCa + pH2A_SGO1_CPCa)) uM.s-1
   in chr
54. SGO1_CPCi_binding: SGO1 + CPCi <=> SGO1_CPCi
   rate = (((Kf * SGO1) * CPCi) - (Kr * SGO1_CPCi))
   with Kf = kbind s-1.uM-1, Kr = (Kf * KdSgo1) s-1
   in chr
55. SGO1:CPCi_pH2A_binding: SGO1_CPCi + pH2A <=> pH2A_SGO1_CPCi
   rate = (((Kf * SGO1_CPCi) * pH2A) - (Kr * pH2A_SGO1_CPCi))
   with Kf = kbind s-1.uM-1, Kr = (Kf * KdpH2ASgo1) s-1
   in chr
56. SGO1_CPCa_binding: SGO1 + CPCa <=> SGO1_CPCa
   rate = (((Kf * SGO1) * CPCa) - (Kr * SGO1_CPCa))
   with Kf = kbind s-1.uM-1, Kr = (Kf * KdSgo1) s-1
   in chr
57. SGO1:CPCa_pH2A_binding: SGO1_CPCa + pH2A <=> pH2A_SGO1_CPCa
   rate = (((Kf * SGO1_CPCa) * pH2A) - (Kr * pH2A_SGO1_CPCa))
   with Kf = kbind s-1.uM-1, Kr = (Kf * KdpH2ASgo1) s-1
   in chr
58. SGO1:CPC_cis_activation: SGO1_CPCi <=> SGO1_CPCa
   rate = ((Kf * SGO1_CPCi) - (Kr * SGO1_CPCa))
   with Kf = kcisCPC s-1, Kr = kppCPC s-1
   in chr
59. SGO1:CPC_trans_activation_panCPCa: SGO1_CPCi <=> SGO1_CPCa
   modifiers: CPCa, H3_CPCa, pH3_CPCa, pH2A_SGO1_CPCa
   rate = ((Vmax * SGO1_CPCi) / (Km + SGO1_CPCi))
   with Km = KmCPC uM, Vmax = (kcatCPC * (CPCa + H3_CPCa + pH3_CPCa + SGO1_CPCa + pH2A_SGO1_CPCa)) uM.s-1
   in chr
60. H3_CPCi_binding: H3 + CPCi <=> H3_CPCi
   rate = (((Kf * H3) * CPCi) - (Kr * H3_CPCi))
   with Kf = kbind s-1.uM-1, Kr = (Kf * KdH3) s-1
   in chr
61. H3:CPC_cis_activation: H3_CPCi <=> H3_CPCa
   rate = ((Kf * H3_CPCi) - (Kr * H3_CPCa))
   with Kf = kcisCPC s-1, Kr = kppCPC s-1
   in chr
62. H3:CPC_trans_activation_panCPCa: H3_CPCi <=> H3_CPCa
   modifiers: CPCa, pH3_CPCa, SGO1_CPCa, pH2A_SGO1_CPCa
   rate = ((Vmax * H3_CPCi) / (Km + H3_CPCi))
   with Km = KmCPC uM, Vmax = (kcatCPC * (CPCa + H3_CPCa + pH3_CPCa + SGO1_CPCa + pH2A_SGO1_CPCa)) uM.s-1
   in chr
63. H3_CPCa_binding: H3 + CPCa <=> H3_CPCa
   rate = (((Kf * H3) * CPCa) - (Kr * H3_CPCa))
   with Kf = kbind s-1.uM-1, Kr = (Kf * KdH3) s-1
   in chr
64. NDC80:TTKi_phos_panCPCa: NDC80_TTKi <=> pNDC80_TTKi
   modifiers: CPCa, H3_CPCa, pH3_CPCa, SGO1_CPCa, pH2A_SGO1_CPCa
   rate = ((Vmax * NDC80_TTKi) / (Km + NDC80_TTKi))
   with Km = KmCPCsub uM, Vmax = (kcatCPCsub * (CPCa + H3_CPCa + pH3_CPCa + SGO1_CPCa + pH2A_SGO1_CPCa)) uM.s-1
   in chr
65. NDC80:pTTKi_phos_panCPCa: NDC80_pTTKi <=> pNDC80_pTTKi
   modifiers: CPCa, H3_CPCa, pH3_CPCa, SGO1_CPCa, pH2A_SGO1_CPCa
   rate = ((Vmax * NDC80_pTTKi) / (Km + NDC80_pTTKi))
   with Km = KmCPCsub uM, Vmax = (kcatCPCsub * (CPCa + H3_CPCa + pH3_CPCa + SGO1_CPCa + pH2A_SGO1_CPCa)) uM.s-1
   in chr
66. NDC80:pTTKa_phos_panCPCa: NDC80_pTTKa <=> pNDC80_pTTKa
   modifiers: CPCa, H3_CPCa, pH3_CPCa, SGO1_CPCa, pH2A_SGO1_CPCa
   rate = ((Vmax * NDC80_pTTKa) / (Km + NDC80_pTTKa))
   with Km = KmCPCsub uM, Vmax = (kcatCPCsub * (CPCa + H3_CPCa + pH3_CPCa + SGO1_CPCa + pH2A_SGO1_CPCa)) uM.s-1
   in chr
67. pNDC80:TTKi_dephos: pNDC80_TTKi => NDC80_TTKi
   rate = ((Kf * pNDC80_TTKi) - (Kr * NDC80_TTKi))
   with Kf = kppKT s-1, Kr = 0 s-1
   in chr
68. NDC80:TTKi_phosalt_panCPCa: NDC80_TTKi <=> NDC80_pTTKi
   modifiers: CPCa, H3_CPCa, pH3_CPCa, SGO1_CPCa, pH2A_SGO1_CPCa
   rate = ((Vmax * NDC80_TTKi) / (Km + NDC80_TTKi))
   with Km = KmCPCsub uM, Vmax = (kcatCPCsub * (CPCa + H3_CPCa + pH3_CPCa + SGO1_CPCa + pH2A_SGO1_CPCa)) uM.s-1
   in chr
69. NDC80:pTTKi_dephos: NDC80_pTTKi => NDC80_TTKi
   rate = ((Kf * NDC80_pTTKi) - (Kr * NDC80_TTKi))
   with Kf = kppKT s-1, Kr = 0 s-1
   in chr
70. NDC80:TTKi_phos_PLK1a: NDC80_TTKi <=> NDC80_pTTKi
   modifier: PLK1a
   rate = ((Vmax * NDC80_TTKi) / (Km + NDC80_TTKi))
   with Km = KmPLK1 uM, Vmax = (kcatPLK1 * PLK1a) uM.s-1
   in chr
71. pNDC80:pTTKi_dephos: pNDC80_pTTKi => NDC80_pTTKi
   rate = ((Kf * pNDC80_pTTKi) - (Kr * NDC80_pTTKi))
   with Kf = kppKT s-1, Kr = 0 s-1
   in chr
72. pNDC80:pTTKi_dephosalt: pNDC80_pTTKi => pNDC80_TTKi
   rate = ((Kf * pNDC80_pTTKi) - (Kr * pNDC80_TTKi))
   with Kf = kppKT s-1, Kr = 0 s-1
   in chr
73. pNDC80:TTKa_dephos: pNDC80_TTKa => NDC80_TTKa
   rate = ((Kf * pNDC80_TTKa) - (Kr * NDC80_TTKa))
   with Kf = kppKT s-1, Kr = 0 s-1
   in chr
74. NDC80:TTKa_phosalt_panCPCa: NDC80_TTKa <=> NDC80_pTTKa
   modifiers: CPCa, H3_CPCa, pH3_CPCa, SGO1_CPCa, pH2A_SGO1_CPCa
   rate = ((Vmax * NDC80_TTKa) / (Km + NDC80_TTKa))
   with Km = KmCPCsub uM, Vmax = (kcatCPCsub * (CPCa + H3_CPCa + pH3_CPCa + SGO1_CPCa + pH2A_SGO1_CPCa)) uM.s-1
   in chr
75. NDC80:pTTKa_dephos: NDC80_pTTKa => NDC80_TTKa
   rate = ((Kf * NDC80_pTTKa) - (Kr * NDC80_TTKa))
   with Kf = kppKT s-1, Kr = 0 s-1
   in chr
76. NDC80:TTKa_phos_PLK1a: NDC80_TTKa <=> NDC80_pTTKa
   modifier: PLK1a
   rate = ((Vmax * NDC80_TTKa) / (Km + NDC80_TTKa))
   with Km = KmPLK1 uM, Vmax = (kcatPLK1 * PLK1a) uM.s-1
   in chr
77. pNDC80:pTTKa_dephos: pNDC80_pTTKa => NDC80_pTTKa
   rate = ((Kf * pNDC80_pTTKa) - (Kr * NDC80_pTTKa))
   with Kf = kppKT s-1, Kr = 0 s-1
   in chr
78. pNDC80:pTTKa_dephosalt: pNDC80_pTTKa => pNDC80_TTKa
   rate = ((Kf * pNDC80_pTTKa) - (Kr * pNDC80_TTKa))
   with Kf = kppKT s-1, Kr = 0 s-1
   in chr
79. pNDC80:TTKa_phos_panCPCa: pNDC80_TTKa <=> pNDC80_pTTKa
   modifiers: CPCa, H3_CPCa, pH3_CPCa, SGO1_CPCa, pH2A_SGO1_CPCa
   rate = ((Vmax * pNDC80_TTKa) / (Km + pNDC80_TTKa))
   with Km = KmCPCsub uM, Vmax = (kcatCPCsub * (CPCa + H3_CPCa + pH3_CPCa + SGO1_CPCa + pH2A_SGO1_CPCa)) uM.s-1
   in chr
80. pNDC80:TTKa_phos_PLK1a: pNDC80_TTKa <=> pNDC80_pTTKa
   modifier: PLK1a
   rate = ((Vmax * pNDC80_TTKa) / (Km + pNDC80_TTKa))
   with Km = KmPLK1 uM, Vmax = (kcatPLK1 * PLK1a) uM.s-1
   in chr
81. pNDC80:TTKi_phos_panCPCa: pNDC80_TTKi <=> pNDC80_pTTKi
   modifiers: CPCa, H3_CPCa, pH3_CPCa, SGO1_CPCa, pH2A_SGO1_CPCa
   rate = ((Vmax * pNDC80_TTKi) / (Km + pNDC80_TTKi))
   with Km = KmCPCsub uM, Vmax = (kcatCPCsub * (CPCa + H3_CPCa + pH3_CPCa + SGO1_CPCa + pH2A_SGO1_CPCa)) uM.s-1
   in chr
82. pNDC80:TTKi_phos_PLK1a: pNDC80_TTKi <=> pNDC80_pTTKi
   modifier: PLK1a
   rate = ((Vmax * pNDC80_TTKi) / (Km + pNDC80_TTKi))
   with Km = KmPLK1 uM, Vmax = (kcatPLK1 * PLK1a) uM.s-1
   in chr
83. NDC80:TTKa_phos_panCPCa: NDC80_TTKa => pNDC80_TTKa
   modifiers: CPCa, H3_CPCa, pH3_CPCa, SGO1_CPCa, pH2A_SGO1_CPCa
   rate = ((Vmax * NDC80_TTKa) / (Km + NDC80_TTKa))
   with Km = KmCPCsub uM, Vmax = (kcatCPCsub * (CPCa + H3_CPCa + pH3_CPCa + SGO1_CPCa + pH2A_SGO1_CPCa)) uM.s-1
   in chr
84. H3S10rep_phos_panCPCa: H3S10rep <=> pH3S10rep
   modifiers: CPCa, H3_CPCa, pH3_CPCa, SGO1_CPCa, pH2A_SGO1_CPCa
   rate = ((Vmax * H3S10rep) / (Km + H3S10rep))
   with Km = KmCPCsub uM, Vmax = (kcatCPCsub * (CPCa + H3_CPCa + pH3_CPCa + SGO1_CPCa + pH2A_SGO1_CPCa)) uM.s-1
   in chr
85. pH3S10rep_dephos: pH3S10rep => H3S10rep
   rate = ((Kf * pH3S10rep) - (Kr * H3S10rep))
   with Kf = kpp s-1, Kr = 0 s-1
   in chr
86. pKNL1:bub1a_unbinding: pKNL1_bub1a => pKNL1
   rate = ((Kf * pKNL1_bub1a) - (Kr * pKNL1))
   with Kf = (kbind * Kd) s-1, Kr = 0 s-1, Kd = 0.2 uM
   in chr
87. H2A_phos_BUB1a:pknl1: H2A <=> pH2A
   modifiers: I, BUB1a_pknl1
   rate = ((Vmax * H2A) / (Km_app + H2A))
   with Km_app = (KmH2AH3 * (1.0 + (I / KiacH2A))) uM, Vmax = (kcatH2AH3 * BUB1a_pknl1) uM.s-1
   in chr

Parameters
kpp = (kpp_ref * (0.5 + ((SGO1 + pH2A_SGO1 + pH2A_SGO1_CPCi + pH2A_SGO1_CPCa + SGO1_CPCi + SGO1_CPCa) / (SGO1 + pH2A_SGO1 + pH2A_SGO1_CPCi + pH2A_SGO1_CPCa + SGO1_CPCi + SGO1_CPCa + SGO1_ic)))) s-1; HASPIN_ic = (((HASPIN_copiespc * chrN_scaling) / avogadrosnumber) * (mol2umol / (has_vol * cum2liter))) uM; Dimmob = 0 um2.s-1; Dcyt = 1 um2.s-1; PLK1_ic = (((PLK1_copiespc * chrN_scaling) / avogadrosnumber) * (mol2umol / (cyt_vol * cum2liter))) uM; PLK1a_frac = 0.1; kcatCPC = 0.0205 s-1; KmCPC = 82.41 uM; kin_y1 = ((chrH * 0.5) - (kinH * 0.5)) um; chrH = 3.4 um; chrW = 1.3 um; kinH = 0.3 um
kinW = 0.075 um; Histone_ic = (max_nucleosome * 2.0 * nucleosome_acces * condensation_state) uM; kin_y2 = ((chrH * 0.5) + (kinH * 0.5)) um; L_kin_x2 = (x_mid - (KK_disSim / 2.0)) um; x_mid = (chrW / 2.0) um; KK_disRef = 0.575 um; R_kin_x1 = (x_mid + (KK_disSim / 2.0)) um; L_kin_x1 = (x_mid - (KK_disSim / 2.0) - kinW) um; R_kin_x2 = (x_mid + (KK_disSim / 2.0) + kinW) um; Histone_densadj = (KK_disRef / KK_disSim); Dslow_histones = (Da * alpha * ((t + t_step) ^ (alpha - 1.0))) um2.s-1; hasW = 0.1 um
hasH = chrH um; KK_disSim = 1.15 um; kbind = 0.2 uM-1.s-1; kppKT = (kpp_ref * (0.5 + ((SGO1 + pH2A_SGO1 + pH2A_SGO1_CPCi + pH2A_SGO1_CPCa + SGO1_CPCi + SGO1_CPCa) / (SGO1 + pH2A_SGO1 + pH2A_SGO1_CPCi + pH2A_SGO1_CPCa + SGO1_CPCi + SGO1_CPCa + SGO1_ic)))) s-1; KNL1_ic = ((KNL1_copiespc / avogadrosnumber) * (mol2umol / (chr_number * kin_vol * cum2liter))) uM; SGO1_ic = (((SGO1_copiespc * chrN_scaling) / avogadrosnumber) * (mol2umol / (cyt_vol * cum2liter))) uM; KdpH3 = 0.09 uM; CPC_ic = (((CPC_copiespc * chrN_scaling) / avogadrosnumber) * (mol2umol / (cyt_vol * cum2liter))) uM; kcisCPC = 1.07e-07 s-1; PLK1i_frac = (1.0 - PLK1a_frac); TTK_ic = (((TTK_copiespc * chrN_scaling) / avogadrosnumber) * (mol2umol / (cyt_vol * cum2liter))) uM; NDC80_ic = ((NDC80_copiespc / avogadrosnumber) * (mol2umol / (chr_number * kin_vol * cum2liter))) uM
KdNDC80TTK = KdNDC80TTK_MT uM; phiNdc80 = 0.1; KdNDC80pTTK = KdNDC80pTTK_MT uM; kcisTTK = 5e-05 s-1; kcatTTK = 1.5833 s-1; KmTTK = 54 uM; TTKa_frac = 0.1; TTKi_frac = (1.0 - TTKa_frac); KdSgo1 = 0.0528 uM; chr_number = 46; vcell_depth = 1 um; kcatPLK1 = 12 s-1
KmPLK1 = 79 uM; BUB1_ic = (((BUB1_copiespc * chrN_scaling) / avogadrosnumber) * (mol2umol / (cyt_vol * cum2liter))) uM; KdpH2ASgo1 = 0.1 uM; KdH3 = 0.38 uM; t_step = 10 s; alpha = 0.5; Da = 0.001 um2; KiacH2A = (((KmH2AH3 * kbind) - kcatH2AH3) / kbind) uM; kcatH2AH3 = 1.71 s-1; I_arms = 0.6; I_cent = 0.1; Havail_arms = (1.0 - I_arms)
Havail_cent = (1.0 - I_cent); chr_vol = (3.1416 * ((chrW / 4.0) ^ 2.0) * chrH) um3; voxelL = 0.5 um; avogadrosnumber = 6.02214e+23 mol-1; mol2umol = 1e+06; cum2liter = 1e-15; CPC_copiespc = 399013; NDC80_copiespc = 292919; kinL = voxelL um; kin_vol = (kinH * (kinW * 2.0) * kinL) um3; KNL1_copiespc = 146459; BUB1_copiespc = 325994
SGO1_copiespc = 476121; TTK_copiespc = 149153; HASPIN_copiespc = 105676; hasL = voxelL um; has_vol = (hasH * hasW * hasL) um3; PLK1_copiespc = 1.30507e+06; max_nucleosome = 400 uM; nucleosome_acces = 0.15; L_has_x3 = (x_mid - (hasW / 2.0)) um; R_has_x4 = (x_mid + (hasW / 2.0)) um; kcatH3 = 0.467 s-1; condensation_state = 1
chrN_scaling = 0.00966955; cyt_vol = ((chrW * voxelL * chrH) - chr_vol) um3; CPCi_frac = (1.0 - CPCa_frac); kcatCPCsub = 0.7 s-1; KmCPCsub = 22.12 uM; kppCPC = 0.00063 s-1; kcatTTKsub = 0.0342 s-1; kmTTKsub = 19.2 uM; CPCa_frac = 0.6; Dslow_kt = (Da_kt * alpha_kt * ((t + t_step) ^ (alpha_kt - 1.0))) um2.s-1; alpha_kt = 0.5; Da_kt = 0.001 um2
KmH2AH3 = 10.4 uM; kpp_ref = 0.01 s-1; prebound_frac = (CPC_ic / (KdSgo1 + CPC_ic)); kcatplk1 = 1.5 s-1; Kmplk1 = 76 uM; KdNDC80TTK_MT = 1261.5; KdNDC80pTTK_MT = 30.5; delT = 17.1; L_kin_x2_relaxed = (x_mid - (KK_disRef / 2.0)); R_kin_x1_relaxed = (x_mid + (KK_disRef / 2.0)); KT_distance_move = ((KK_disSim - KK_disRef) / 2.0); max_vel = (KT_distance_move / delT)
t_transition = 100; scale_y = 0.3; sigma_x = KT_distance_move; sigma_y = (kinH / 2.0); norm_x = exp(( - ((L_kin_x2_relaxed - x_mid) ^ 2.0) / (2.0 * (sigma_x ^ 2.0)))); y_mid = (chrH / 2.0); x_velocity = (((((x - x_mid) / delT) * exp(( - ((x - x_mid) ^ 2.0) / (2.0 * (sigma_x ^ 2.0)))) / norm_x * exp(( - ((y - y_mid) ^ 2.0) / (2.0 * (sigma_y ^ 2.0)))) * ((x >= L_kin_x2_relaxed) && (x <= R_kin_x1_relaxed))) + ( - max_vel * exp(( - ((y - y_mid) ^ 2.0) / (2.0 * (sigma_y ^ 2.0)))) * (x < L_kin_x2_relaxed)) + (max_vel * exp(( - ((y - y_mid) ^ 2.0) / (2.0 * (sigma_y ^ 2.0)))) * (x > R_kin_x1_relaxed))) * (t <= delT)); y_velocity = (( - (y - y_mid) / delT * scale_y * exp(( - ((y - y_mid) ^ 2.0) / (2.0 * (sigma_y ^ 2.0))))) * (t <= delT))